GNAT1 (transducin) recovery mediated by the RGS9-1-Gbeta5L-RGS9BP complex_Visual perception (Human)
GO-CAM causal activity model. Organism: Homo sapiens.
**BP: "cone photoresponse recovery GO:0036368" will be changed soon to "photoresponse recovery GO:0036368" **For the CONE (GNAT2 model), USE CUR for RGS9BP localization

Activities:
1. protein-membrane adaptor activity, enabled by RGS9BP [sequence similarity: GO_REF:0000024]
   input: RGS9 [GO_REF:0000024]; GNB5 [GO_REF:0000024]
   occurs in: rod photoreceptor disc membrane (part of retinal rod cell) [GO_REF:0000024]
   part of: protein localization to plasma membrane (part of photoresponse recovery) [GO_REF:0000024]
   directly positively regulates (+) step 3 (RGS9 GTPase activator activity) [sequence similarity: GO_REF:0000024]

2. molecular function activator activity, enabled by GNB5 [sequence similarity: GO_REF:0000024]
   input: RGS9 [GO_REF:0000024]
   occurs in: rod photoreceptor disc membrane (part of retinal rod cell) [GO_REF:0000024]
   part of: photoresponse recovery [GO_REF:0000024]
   directly positively regulates (+) step 3 (RGS9 GTPase activator activity) [sequence similarity: GO_REF:0000024]

3. GTPase activator activity, enabled by RGS9 [mutant phenotype: PMID 14702087]
   input: GNAT1 [GO_REF:0000024]
   occurs in: rod photoreceptor disc membrane (part of retinal rod cell) [PMID 10564809]
   part of: transducin-mediated opsin signaling pathway (part of photoresponse recovery) [PMID 14702087]
   directly negatively regulates (-) step 4 (GNAT1 G protein activity) [mutant phenotype: PMID 14702087]

4. G protein activity, enabled by GNAT1 [sequence similarity: GO_REF:0000024]
   occurs in: rod photoreceptor disc membrane (part of retinal rod cell) [GO_REF:0000024]
   part of: transducin-mediated opsin signaling pathway (part of visual perception) [GO_REF:0000024]

Gene products: GNAT1, GNB5, RGS9, RGS9BP